Reaction: ITP (MNXM1103428) + D-fructose (MNXM1363862) = IDP (MNXM1104559) + beta-D-fructose 6-phosphate (MNXM1107898) + H(+) (MNXM1)
Mass and charge balanced.
Compounds:
- ITP (MNXM1103428; chebi:61402), C10H11N4O14P3, charge -4, SMILES O=C1NC=NC2=C1N=CN2[C@@H]1O[C@H](COP(=O)([O-])OP(=O)([O-])OP(=O)([O-])[O-])[C@@H](O)[C@H]1O
- D-fructose (MNXM1363862; chebi:37721), C6H12O6, charge 0, SMILES OC[C@H]1OC(O)(CO)[C@@H](O)[C@@H]1O
- IDP (MNXM1104559; chebi:58280), C10H11N4O11P2, charge -3, SMILES O=C1NC=NC2=C1N=CN2[C@@H]1O[C@H](COP(=O)([O-])OP(=O)([O-])[O-])[C@@H](O)[C@H]1O
- beta-D-fructose 6-phosphate (MNXM1107898; chebi:57634), C6H11O9P, charge -2, SMILES O=P([O-])([O-])OC[C@H]1O[C@](O)(CO)[C@@H](O)[C@@H]1O
- H(+) (MNXM1; mnx:PROTON), H, charge 1, SMILES [H+]

The same reaction in each source database:
- KEGG: ITP + D-Fructose <=> IDP + D-Fructose 6-phosphate
- ModelSEED: ITP + D-Fructose = H+ + D-fructose-6-phosphate + IDP
- ModelSEED: ITP + D-Fructose = H+ + IDP + beta-D-Fructose 6-phosphate

Names: ITP:D-fructose 6-phosphotransferase; R00876; hexokinase
EC numbers: 2.7.1.1 (hexokinase)
Source identifiers: KEGG R00876, ModelSEED rxn00635, ModelSEED rxn15084
MetaNetX MNXR147093
